ZNF281 (Homo sapiens): relations recorded in Comparative Toxicogenomics Database
Pathway Commons computed the links between genes from records about chemicals. Many just mean that two genes share a chemical or a treatment in the cited papers.

ZNF281 has its expression controlled by INS [PMID 28628672].
ZNF281 is affected by 17beta-estradiol [PMID 22574217]; 2,2',4,4'-Tetrabromodiphenyl ether [PMID 31675489]; 2,4,6-tribromophenol [PMID 31675489]; 2,4-dibromophenyl 2,4,6-tribromophenyl ether [PMID 31675489]; 3,3',5,5'-tetrabromobisphenol A [PMID 31675489]; 3-isobutyl-1-methyl-7H-xanthine [PMID 28628672]; 3-methylcholanthrene [PMID 20348232]; Arsenic Trioxide [PMID 28318385]; FR900359 [PMID 37730182]; Silver [PMID 26014281]; aristolochic acid A [PMID 33212167]; bisphenol A [PMID 31675489]; bisphenol F [PMID 28628672]; caffeine [PMID 35688186]; copper(II) sulfate [PMID 19549813]; decabromodiphenyl ether [PMID 31675489]; dexamethasone [PMID 28628672]; geraniol [PMID 27683099]; indometacin [PMID 28628672]; paracetamol [PMID 21420995]; rotenone [PMID 29955902]; sunitinib [PMID 31533062]; testosterone [PMID 33359661]; urethane [PMID 28818685]; valproic acid [PMID 23179753, 29154799].
ZNF281 is in a complex with AHR.